SLC25A37: innate immunity interactions
Curated in InnateDB. Organism: Homo sapiens.

SLC25A37 interacts with ELAVL1 (physical association; SLC25A37 rna). anti bait coimmunoprecipitation, epithelial cell, cervical cancer cell line, PMID 19322201